iCstr1115FB23 (BioModels MODEL2304270002): Phenazine biosynthesis
Organism: Corynebacterium striatum
1 reaction and 3 genes.

1. Anthranilate synthase (ANS), EC 4.1.3.27
   Chorismate + L-Glutamine -> Anthranilate + L-Glutamate + H+ + Pyruvate  (default)
   Genes: I6I72_RS07415 [I6I72_07415] or (trpD [I6I72_07410] and I6I72_RS07420 [I6I72_07420]) or (I6I72_RS07415 [I6I72_07415] and I6I72_RS07420 [I6I72_07420])

Genes: I6I72_RS07415, trpD, I6I72_RS07420